Angiogenesis suppression by EEBP
Brazilian Propolis Suppresses Angiogenesis by Inducing Apoptosis in Tube-Forming Endothelial Cells through Inactivation of Survival Signal ERK1/2. Kazuhiro Kunimasa, et al. Evid Based Complement Alternat Med. 2011;2011:870753. PMC3137750, Figure 4

Schematic diagram of angiogenesis suppression by EEBP. Proangiogenic factors such as bFGF and PMA stimulate ERK1/2 signaling. Subsequently, the survival signal inactivates caspase pathway, thereby maintaining cell survival and facilitating angiogenesis. In contrast, EEBP inhibits ERK1/2 activation, thereby activating caspase pathway and inducing apoptosis, which consequently leads to angiogenesis suppression.

Candidate Homo sapiens genes, from OCR of the figure and alias matching: CASP12, CASP8, CASP4, MAPK3, TUBE1, CASP1, CASP10, CASP3, MAPK1, CASP7, CASP9, CASP14, CASP6, CASP5, CASP2
